Pathway: tRNA-queuosine biosynthesis
Organism: Phocaeicola vulgatus (strain ATCC 8482 / DSM 1447 / JCM 5826 / CCUG 4940 / NBRC 14291 / NCTC 11154) (Bacteroides vulgatus)

Class: tRNA modification

Member: S-adenosylmethionine:tRNA ribosyltransferase-isomerase, gene queA (BVU_1173), UniProt A6KZK0, EC 2.4.99.17
  7-aminomethyl-7-carbaguanosine(34) in tRNA + S-adenosyl-L-methionine = epoxyqueuosine(34) in tRNA + adenine + L-methionine + 2 H(+) [RHEA:32155]
  Location: Cytoplasm
  Function: Transfers and isomerizes the ribose moiety from AdoMet to the 7-aminomethyl group of 7-deazaguanine (preQ1-tRNA) to give epoxyqueuosine (oQ-tRNA).
  Evidence for the pathway: by sequence model
